Organism: Monascus ruber (Mold)

Member: Esterase citA, gene citA, UniProt A0A161CKG1, EC 3.1.2.-
  Function: Non-reducing polyketide synthase; part of the gene cluster that mediates the biosynthesis of the mycotoxin citrinin, a hepato-nephrotoxic compound to humans due to inhibition of respiration complex III (PubMed:29189834, Ref.1). The pathway begins with the synthesis of a keto-aldehyde intermediate by the citrinin PKS (pksCT also named citS) from successive condensations of 4 malonyl-CoA units, presumably with a simple acetyl-CoA starter unit (PubMed:29189834, Ref.1). Release of the keto-aldehyde intermediate is consistent with the presence of the C-terminal reductive release domain (Ref.1). CitA collaborates with citS by catalyzing the hydrolysis of ACP-bound acyl intermediates to free the ACP from stalled intermediates (PubMed:29189834). CitB then catalyzes the oxidation of the C-12 methyl of the ketone intermediate to an alcohol intermediate which is further oxidized by the oxidoreductase citC to produce a bisaldehyde intermediate (Ref.1). The fourth catalytic step is catalyzed by the citD aldehyde dehydrogenase (Ref.1). The final transformation is the reduction of C-3 by citE to provide the chemically stable citrinin nucleus (Ref.1). CitE appears highly selective for its substrate as its presence in any context other than a full complement of citS and citA-D does not result in observable new compounds (Ref.1).
  Evidence for the pathway: experimental
Member: 2-oxoglutarate-dependent dioxygenase citB, gene citB, UniProt A0A159BP93, EC 1.14.-.-
  Cofactors: Fe(2+)
  Function: Non-reducing polyketide synthase; part of the gene cluster that mediates the biosynthesis of the mycotoxin citrinin, a hepato-nephrotoxic compound to humans due to inhibition of respiration complex III (Ref.1). The pathway begins with the synthesis of a keto-aldehyde intermediate by the citrinin PKS (pksCT also named citS) from successive condensations of 4 malonyl-CoA units, presumably with a simple acetyl-CoA starter unit (Ref.1). Release of the keto-aldehyde intermediate is consistent with the presence of the C-terminal reductive release domain (Ref.1). CitA collaborates with citS by catalyzing the hydrolysis of ACP-bound acyl intermediates to free the ACP from stalled intermediates (PubMed:29189834). CitB then catalyzes the oxidation of the C-12 methyl of the ketone intermediate to an alcohol intermediate which is further oxidized by the oxidoreductase citC to produce a bisaldehyde intermediate (Ref.1). The fourth catalytic step is catalyzed by the citD aldehyde dehydrogenase (Ref.1). The final transformation is the reduction of C-3 by citE to provide the chemically stable citrinin nucleus (Ref.1). CitE appears highly selective for its substrate as its presence in any context other than a full complement of citS and citA-D does not result in observable new compounds (Ref.1).
  Evidence for the pathway: experimental
Member: Dehydrogenase citC, gene citC, UniProt A0A161CEV4, EC 1.1.-.-
  Cofactors: FAD
  Function: Non-reducing polyketide synthase; part of the gene cluster that mediates the biosynthesis of the mycotoxin citrinin, a hepato-nephrotoxic compound to humans due to inhibition of respiration complex III (Ref.1). The pathway begins with the synthesis of a keto-aldehyde intermediate by the citrinin PKS (pksCT also named citS) from successive condensations of 4 malonyl-CoA units, presumably with a simple acetyl-CoA starter unit (Ref.1). Release of the keto-aldehyde intermediate is consistent with the presence of the C-terminal reductive release domain (Ref.1). CitA collaborates with citS by catalyzing the hydrolysis of ACP-bound acyl intermediates to free the ACP from stalled intermediates (PubMed:29189834). CitB then catalyzes the oxidation of the C-12 methyl of the ketone intermediate to an alcohol intermediate which is further oxidized by the oxidoreductase citC to produce a bisaldehyde intermediate (Ref.1). The fourth catalytic step is catalyzed by the citD aldehyde dehydrogenase (Ref.1). The final transformation is the reduction of C-3 by citE to provide the chemically stable citrinin nucleus (Ref.1). CitE appears highly selective for its substrate as its presence in any context other than a full complement of citS and citA-D does not result in observable new compounds (Ref.1).
  Evidence for the pathway: experimental
Member: Aldehyde dehydrogenase citD, gene citD, UniProt A0A162J448, EC 1.2.1.3
  an aldehyde + NAD(+) + H2O = a carboxylate + NADH + 2 H(+) [RHEA:16185]
  Evidence for the pathway: experimental
Member: Short chain dehydrogenase citE, gene citE, UniProt A0A162J3X8, EC 1.1.1.-
  Function: Short chain dehydrogenase; part of the gene cluster that mediates the biosynthesis of the mycotoxin citrinin, a hepato-nephrotoxic compound to humans due to inhibition of respiration complex III (Ref.1). The pathway begins with the synthesis of a keto-aldehyde intermediate by the citrinin PKS (pksCT also named citS) from successive condensations of 4 malonyl-CoA units, presumably with a simple acetyl-CoA starter unit (Ref.1). Release of the keto-aldehyde intermediate is consistent with the presence of the C-terminal reductive release domain (Ref.1). CitA collaborates with citS by catalyzing the hydrolysis of ACP-bound acyl intermediates to free the ACP from stalled intermediates (PubMed:29189834). CitB then catalyzes the oxidation of the C-12 methyl of the ketone intermediate to an alcohol intermediate which is further oxidized by the oxidoreductase citC to produce a bisaldehyde intermediate (Ref.1). The fourth catalytic step is catalyzed by the citD aldehyde dehydrogenase (Ref.1). The final transformation is the reduction of C-3 by citE to provide the chemically stable citrinin nucleus (Ref.1). CitE appears highly selective for its substrate as its presence in any context other than a full complement of citS and citA-D does not result in observable new compounds (Ref.1).
  Evidence for the pathway: experimental
Member: Citrinin polyketide synthase, gene citS, UniProt A0A161CEU9, EC 2.3.1.-
  Cofactors: pantetheine 4'-phosphate
  Function: Non-reducing polyketide synthase; part of the gene cluster that mediates the biosynthesis of the mycotoxin citrinin, a hepato-nephrotoxic compound to humans due to inhibition of respiration complex III (PubMed:29189834, Ref.1). The pathway begins with the synthesis of a keto-aldehyde intermediate by the citrinin PKS (pksCT also named citS) from successive condensations of 4 malonyl-CoA units, presumably with a simple acetyl-CoA starter unit (PubMed:29189834, Ref.1). Release of the keto-aldehyde intermediate is consistent with the presence of the C-terminal reductive release domain (Ref.1). CitA collaborates with citS by catalyzing the hydrolysis of ACP-bound acyl intermediates to free the ACP from stalled intermediates (PubMed:29189834). CitB then catalyzes the oxidation of the C-12 methyl of the ketone intermediate to an alcohol intermediate which is further oxidized by the oxidoreductase citC to produce a bisaldehyde intermediate (Ref.1). The fourth catalytic step is catalyzed by the citD aldehyde dehydrogenase (Ref.1). The final transformation is the reduction of C-3 by citE to provide the chemically stable citrinin nucleus (Ref.1). CitE appears highly selective for its substrate as its presence in any context other than a full complement of citS and citA-D does not result in observable new compounds (Ref.1).
  Evidence for the pathway: experimental (PMID:29189834)

Pathway: Mycotoxin biosynthesis in Monascus ruber (Mold).
